Data on one enzyme class from the literature (BRENDA)

Muller, G.C.; Rumney, G. Formation of 6beta-hydroxy and 6-keto derivatives of estradiol-16-C14 by mouse liver microsomes (1957), J. Am. Chem. Soc., 79, 1004-1005.
Organisms: Mus musculus
Natural substrates and products: estradiol-17beta + NADPH + O2 -> 6beta-hydroxyestradiol-17beta + NADP+ + H2O (estradiol-17beta i.e. estra-1,3,5(10)-triene-3,17beta-diol; product: 6beta-hydroxyestradiol i.e. 6beta-hydroxyestra-1,3,5(10)-triene-3,17beta-diol)
Cofactors: NADPH
Localisation: microsome
Source tissue: liver

Hokama, Y.; Koga, N.; Yoshimura, H. Purification and characterization of two forms of chicken liver cytochrome P-450 induced by 3,4,5,3',4'-pentachlorobiphenyl (1988), J. Biochem., 104, 355-361.
Organisms: Gallus gallus
Natural substrates and products: estradiol-17beta + NADPH + O2 -> 6beta-hydroxyestradiol-17beta + NADP+ + H2O
Cofactors: NADPH
Localisation: microsome
Source tissue: liver

Enzyme: EC 1.14.99.11: estradiol 6beta-monooxygenase.
Synonyms: EC 1.14.1.10, estradiol 6beta-hydroxylase, oxygenase, estradiol 6beta-mono-
KEGG pathways: Steroid hormone biosynthesis